LAGE3: pathway-derived functional interactions
Reactome functional interaction network. Organism: Homo sapiens.

LAGE3 is functionally linked, without direction, to [same complex] GON7, OSGEP, TP53RK, TPRKB.